A KEGG ortholog group

Pathways
  Biosynthesis of vancomycin group antibiotics (map01055)

Functional classification
  KEGG Orthology (KO) > Brite Hierarchies > Protein families: metabolism > Polyketide biosynthesis proteins
  Enzymes > 2. Transferases > 2.4  Glycosyltransferases > 2.4.1  Hexosyltransferases > 2.4.1.310  this ortholog
  Polyketide biosynthesis proteins > Nonribosomal peptide tailoring proteins > Glycosyltransferase

Name of this ortholog: vancomycin aglycone glucosyltransferase
KEGG ortholog K16444
Symbol: gtfB, gtfE
EC: 2.4.1.310

Cross-references
  CAZy: GT1

References
  Xu L et al. Complete genome sequence and comparative genomic analyses of the vancomycin-producing Amycolatopsis orientalis. BMC Genomics 15:363 (2014) doi:10.1186/1471-2164-15-363
